Pathway: L-arginine biosynthesis
Organism: Malassezia globosa (strain ATCC MYA-4612 / CBS 7966) (Dandruff-associated fungus)

Class: Amino-acid biosynthesis

Sub-pathway: L-ornithine and N-acetyl-L-glutamate from L-glutamate and N(2)-acetyl-L-ornithine (cyclic)
Step 1 of 1: Arginine biosynthesis bifunctional protein ArgJ, mitochondrial, gene MGL_3505, UniProt A8Q9M0, EC 2.3.1.35, 2.3.1.1
  N(2)-acetyl-L-ornithine + L-glutamate = N-acetyl-L-glutamate + L-ornithine [RHEA:15349]
  L-glutamate + acetyl-CoA = N-acetyl-L-glutamate + CoA + H(+) [RHEA:24292]
  Location: Mitochondrion matrix
  Evidence for the pathway: by sequence model

Sub-pathway: N(2)-acetyl-L-ornithine from L-glutamate
Step 1 of 4: Arginine biosynthesis bifunctional protein ArgJ, mitochondrial, gene MGL_3505, UniProt A8Q9M0, EC 2.3.1.35, 2.3.1.1
  N(2)-acetyl-L-ornithine + L-glutamate = N-acetyl-L-glutamate + L-ornithine [RHEA:15349]
  L-glutamate + acetyl-CoA = N-acetyl-L-glutamate + CoA + H(+) [RHEA:24292]
  Location: Mitochondrion matrix
  Evidence for the pathway: by sequence model
